Ortholog: 3-hydroxypropionate dehydrogenase
KEGG ortholog K28061
Symbol: dddB

## Reactions catalysed
3-Hydroxypropanoate <=> 3-Oxopropanoate (R13457)

## Pathways
Propanoate metabolism (map00640)
Metabolic pathways (map01100)
Microbial metabolism in diverse environments (map01120)

## Modules
Dimethylsulfoniopropionate (DMSP) degradation, cleavage pathway, DMSP => acetyl-CoA (M00991)

## Cross-references
COG: COG1454

## References
Todd JD et al. Structural and regulatory genes required to make the gas dimethyl sulfide in bacteria. Science 315:666-9 (2007) PMID:17272727
Liu J et al. Oceanospirillales containing the DMSP lyase DddD are key utilisers of carbon from DMSP in coastal seawater. Microbiome 10:110 (2022) PMID:35883169
